Pathway figure: Biological interaction between glucose and genes up- (light grey) or down-regulated (white) in primary hepatic stellate cells after overexpression of Smad7
Paper: Smad7 dependent expression signature highlights BMP2 and HK2 signaling in HSC transdifferentiation. Bernd Denecke, et al. World J Gastroenterol. 2010 Nov 7;16(41):5211-5224. PMC2975092, F6
Candidate Homo sapiens genes, from OCR of the figure and alias matching: EPHX1, HGF, HK2, NR2F1, CYP2E1, LPL, CRYAB, EIF4EBP1, AKAP12, ENO2, PFKP, PTK2, CNN1, VEGFA, SMAD7, IGFBP3

Caption: Biological interaction between glucose and genes up- (light grey) or down-regulated (white) in primary hepatic stellate cells after overexpression of Smad7. Genes linked to glucose by binding or regulatory interactions are depicted as interconnecting lines between glucose and the gene symbols. Pathway analysis was done with Pathway Architect software (Stratagene).
